MNXR167555: reaction in the MetaNetX namespace

Reaction: reduced [NADPH--hemoprotein reductase] + dodecanoate + O2 = oxidized [NADPH--hemoprotein reductase] + 12-hydroxydodecanoate + H2O
Not balanced or not checked.
Compounds:
- reduced [NADPH--hemoprotein reductase] (MNXM1090405; rheaG:11964)
- dodecanoate (MNXM402; chebi:18262), C12H23O2, charge -1, SMILES CCCCCCCCCCCC(=O)[O-]
- O2 (MNXM735438; chebi:15379), O2, charge 0, SMILES O=O
- oxidized [NADPH--hemoprotein reductase] (MNXM1090406; rheaG:11965)
- 12-hydroxydodecanoate (MNXM2457; chebi:36204), C12H23O3, charge -1, SMILES O=C([O-])CCCCCCCCCCCO
- H2O (WATER; mnx:WATER), H2O, charge 0, SMILES [H]O[H]

The same reaction in each source database:
- Rhea 38947: dodecanoate + reduced [NADPH--hemoprotein reductase] + O2 = 12-hydroxydodecanoate + oxidized [NADPH--hemoprotein reductase] + H2O + H(+)
